3-(4-methylpiperazin)-8-oxo-8H-acenaphtho(1,2-b)pyrrole-9-carbonitrile
organism not stated, Comparative Toxicogenomics Database, MeSH C553472

Interactions in context:
- 3-(4-methylpiperazin)-8-oxo-8H-acenaphtho(1,2-b)pyrrole-9-carbonitrile promotes the reaction [POLR2A protein binds to MYC exon] (PMID 19182866)
- 3-(4-methylpiperazin)-8-oxo-8H-acenaphtho(1,2-b)pyrrole-9-carbonitrile promotes the reaction [POLR2A protein binds to MYC intron] (PMID 19182866)
- 3-(4-methylpiperazin)-8-oxo-8H-acenaphtho(1,2-b)pyrrole-9-carbonitrile promotes the reaction [POLR2A protein binds to MYC promoter] (PMID 19182866)
